Canonical Wnt signaling pathway ( Xenopus axis formation Wnt signaling pathway Diagram )
Source: INOH, through Pathway Commons. Organism: Homo sapiens.
These relations were computed from reaction records, so a cited paper may support only one of the underlying steps. Where INOH names a whole class, such as kinases, every member is listed, tested or not.

Binary relations derived from the pathway's reactions:
NLK changes the state of TCF7, TCF7L1 [PMID 10380924, 10391247, 12556497, 15066285, 15473860, 23256519 and 1 more].
NLK controls phosphorylation of LEF1 [PMID 10380924, 10391247, 12482967, 12556497, 15066285, 15473860 and 5 more]; TCF7, TCF7L1, TCF7L2 [PMID 10380924, 10391247, 12556497, 15066285, 15473860].
Found in complexes with one another: AGRN, WNT1.
Found in complexes with one another: AGRN, WNT10A.
Found in complexes with one another: AGRN, WNT10B.
Found in complexes with one another: AGRN, WNT11.
Found in complexes with one another: AGRN, WNT16.
Found in complexes with one another: AGRN, WNT2.
Found in complexes with one another: AGRN, WNT2B.
Found in complexes with one another: AGRN, WNT3.
Found in complexes with one another: AGRN, WNT3A.
Found in complexes with one another: AGRN, WNT4.
Found in complexes with one another: AGRN, WNT5A.
Found in complexes with one another: AGRN, WNT5B.
Found in complexes with one another: AGRN, WNT6.
Found in complexes with one another: AGRN, WNT7A.
Found in complexes with one another: AGRN, WNT7B.
Found in complexes with one another: AGRN, WNT8A.
Found in complexes with one another: AGRN, WNT8B.
Found in complexes with one another: AGRN, WNT9A.
Found in complexes with one another: AGRN, WNT9B.
Found in complexes with one another: CD44, WNT1.
Found in complexes with one another: CD44, WNT10A.
Found in complexes with one another: CD44, WNT10B.
Found in complexes with one another: CD44, WNT11.
Found in complexes with one another: CD44, WNT16.
Found in complexes with one another: CD44, WNT2.
Found in complexes with one another: CD44, WNT2B.
Found in complexes with one another: CD44, WNT3.
Found in complexes with one another: CD44, WNT3A.
Found in complexes with one another: CD44, WNT4.
Found in complexes with one another: CD44, WNT5A.
Found in complexes with one another: CD44, WNT5B.
Found in complexes with one another: CD44, WNT6.
Found in complexes with one another: CD44, WNT7A.
Found in complexes with one another: CD44, WNT7B.
Found in complexes with one another: CD44, WNT8A.
Found in complexes with one another: CD44, WNT8B.
Found in complexes with one another: CD44, WNT9A.
Found in complexes with one another: CD44, WNT9B.
Found in complexes with one another: FRZB, WNT1.
Found in complexes with one another: FRZB, WNT10A.
Found in complexes with one another: FRZB, WNT10B.
Found in complexes with one another: FRZB, WNT11.
Found in complexes with one another: FRZB, WNT16.
Found in complexes with one another: FRZB, WNT2.
Found in complexes with one another: FRZB, WNT2B.
Found in complexes with one another: FRZB, WNT3.
Found in complexes with one another: FRZB, WNT3A.
Found in complexes with one another: FRZB, WNT4.
Found in complexes with one another: FRZB, WNT5A.
Found in complexes with one another: FRZB, WNT5B.
Found in complexes with one another: FRZB, WNT6.
Found in complexes with one another: FRZB, WNT7A.
Found in complexes with one another: FRZB, WNT7B.
Found in complexes with one another: FRZB, WNT8A.
Found in complexes with one another: FRZB, WNT8B.
Found in complexes with one another: FRZB, WNT9A.
Found in complexes with one another: FRZB, WNT9B.
Found in complexes with one another: GPC1, WNT1.
Found in complexes with one another: GPC1, WNT10A.
Found in complexes with one another: GPC1, WNT10B.
Found in complexes with one another: GPC1, WNT11.
Found in complexes with one another: GPC1, WNT16.
Found in complexes with one another: GPC1, WNT2.
Found in complexes with one another: GPC1, WNT2B.
Found in complexes with one another: GPC1, WNT3.
Found in complexes with one another: GPC1, WNT3A.
Found in complexes with one another: GPC1, WNT4.
Found in complexes with one another: GPC1, WNT5A.
Found in complexes with one another: GPC1, WNT5B.
Found in complexes with one another: GPC1, WNT6.
Found in complexes with one another: GPC1, WNT7A.
Found in complexes with one another: GPC1, WNT7B.
Found in complexes with one another: GPC1, WNT8A.
Found in complexes with one another: GPC1, WNT8B.
Found in complexes with one another: GPC1, WNT9A.
Found in complexes with one another: GPC1, WNT9B.
Found in complexes with one another: GPC4, WNT1.
Found in complexes with one another: GPC4, WNT10A.
Found in complexes with one another: GPC4, WNT10B.
Found in complexes with one another: GPC4, WNT11.
Found in complexes with one another: GPC4, WNT16.
Found in complexes with one another: GPC4, WNT2.
Found in complexes with one another: GPC4, WNT2B.
Found in complexes with one another: GPC4, WNT3.
Found in complexes with one another: GPC4, WNT3A.
Found in complexes with one another: GPC4, WNT4.
Found in complexes with one another: GPC4, WNT5A.
Found in complexes with one another: GPC4, WNT5B.
Found in complexes with one another: GPC4, WNT6.
Found in complexes with one another: GPC4, WNT7A.
Found in complexes with one another: GPC4, WNT7B.
Found in complexes with one another: GPC4, WNT8A.
Found in complexes with one another: GPC4, WNT8B.
Found in complexes with one another: GPC4, WNT9A.
Found in complexes with one another: GPC4, WNT9B.
Found in complexes with one another: HSPG2, WNT1.
Found in complexes with one another: HSPG2, WNT10A.
Found in complexes with one another: HSPG2, WNT10B.
Found in complexes with one another: HSPG2, WNT11.
Found in complexes with one another: HSPG2, WNT16.
Found in complexes with one another: HSPG2, WNT2.
Found in complexes with one another: HSPG2, WNT2B.
Found in complexes with one another: HSPG2, WNT3.
Found in complexes with one another: HSPG2, WNT3A.
Found in complexes with one another: HSPG2, WNT4.
Found in complexes with one another: HSPG2, WNT5A.
Found in complexes with one another: HSPG2, WNT5B.
Found in complexes with one another: HSPG2, WNT6.
Found in complexes with one another: HSPG2, WNT7A.
Found in complexes with one another: HSPG2, WNT7B.
Found in complexes with one another: HSPG2, WNT8A.
Found in complexes with one another: HSPG2, WNT8B.
Found in complexes with one another: HSPG2, WNT9A.
Found in complexes with one another: HSPG2, WNT9B.
Found in complexes with one another: SDC1, WNT1.
Found in complexes with one another: SDC1, WNT10A.
Found in complexes with one another: SDC1, WNT10B.
Found in complexes with one another: SDC1, WNT11.
Found in complexes with one another: SDC1, WNT16.
Found in complexes with one another: SDC1, WNT2.
Found in complexes with one another: SDC1, WNT2B.
Found in complexes with one another: SDC1, WNT3.
Found in complexes with one another: SDC1, WNT3A.
Found in complexes with one another: SDC1, WNT4.
Found in complexes with one another: SDC1, WNT5A.
Found in complexes with one another: SDC1, WNT5B.
Found in complexes with one another: SDC1, WNT6.
Found in complexes with one another: SDC1, WNT7A.
Found in complexes with one another: SDC1, WNT7B.
Found in complexes with one another: SDC1, WNT8A.
Found in complexes with one another: SDC1, WNT8B.
Found in complexes with one another: SDC1, WNT9A.
Found in complexes with one another: SDC1, WNT9B.
Found in complexes with one another: SDC2, WNT1.
Found in complexes with one another: SDC2, WNT10A.
Found in complexes with one another: SDC2, WNT10B.
Found in complexes with one another: SDC2, WNT11.
Found in complexes with one another: SDC2, WNT16.
Found in complexes with one another: SDC2, WNT2.
Found in complexes with one another: SDC2, WNT2B.
Found in complexes with one another: SDC2, WNT3.
Found in complexes with one another: SDC2, WNT3A.
Found in complexes with one another: SDC2, WNT4.
Found in complexes with one another: SDC2, WNT5A.
Found in complexes with one another: SDC2, WNT5B.
Found in complexes with one another: SDC2, WNT6.
Found in complexes with one another: SDC2, WNT7A.
Found in complexes with one another: SDC2, WNT7B.
Found in complexes with one another: SDC2, WNT8A.
Found in complexes with one another: SDC2, WNT8B.
Found in complexes with one another: SDC2, WNT9A.
Found in complexes with one another: SDC2, WNT9B.
Found in complexes with one another: SDC3, WNT1.
Found in complexes with one another: SDC3, WNT10A.
Found in complexes with one another: SDC3, WNT10B.
Found in complexes with one another: SDC3, WNT11.
Found in complexes with one another: SDC3, WNT16.
Found in complexes with one another: SDC3, WNT2.
Found in complexes with one another: SDC3, WNT2B.
Found in complexes with one another: SDC3, WNT3.
Found in complexes with one another: SDC3, WNT3A.
Found in complexes with one another: SDC3, WNT4.
Found in complexes with one another: SDC3, WNT5A.
Found in complexes with one another: SDC3, WNT5B.
Found in complexes with one another: SDC3, WNT6.
Found in complexes with one another: SDC3, WNT7A.
Found in complexes with one another: SDC3, WNT7B.
Found in complexes with one another: SDC3, WNT8A.
Found in complexes with one another: SDC3, WNT8B.
Found in complexes with one another: SDC3, WNT9A.
Found in complexes with one another: SDC3, WNT9B.
Found in complexes with one another: SDC4, WNT1.
Found in complexes with one another: SDC4, WNT10A.
Found in complexes with one another: SDC4, WNT10B.
Found in complexes with one another: SDC4, WNT11.
Found in complexes with one another: SDC4, WNT16.
Found in complexes with one another: SDC4, WNT2.
Found in complexes with one another: SDC4, WNT2B.
Found in complexes with one another: SDC4, WNT3.
Found in complexes with one another: SDC4, WNT3A.
Found in complexes with one another: SDC4, WNT4.
Found in complexes with one another: SDC4, WNT5A.
Found in complexes with one another: SDC4, WNT5B.
Found in complexes with one another: SDC4, WNT6.
Found in complexes with one another: SDC4, WNT7A.
Found in complexes with one another: SDC4, WNT7B.
Found in complexes with one another: SDC4, WNT8A.
Found in complexes with one another: SDC4, WNT8B.
Found in complexes with one another: SDC4, WNT9A.
Found in complexes with one another: SDC4, WNT9B.
Found in complexes with one another: SFRP2, WNT1.
Found in complexes with one another: SFRP2, WNT10A.
Found in complexes with one another: SFRP2, WNT10B.
Found in complexes with one another: SFRP2, WNT11.
Found in complexes with one another: SFRP2, WNT16.
Found in complexes with one another: SFRP2, WNT2.
Found in complexes with one another: SFRP2, WNT2B.
Found in complexes with one another: SFRP2, WNT3.
Found in complexes with one another: SFRP2, WNT3A.
Found in complexes with one another: SFRP2, WNT4.
Found in complexes with one another: SFRP2, WNT5A.
Found in complexes with one another: SFRP2, WNT5B.
Found in complexes with one another: SFRP2, WNT6.
Found in complexes with one another: SFRP2, WNT7A.
Found in complexes with one another: SFRP2, WNT7B.
Found in complexes with one another: SFRP2, WNT8A.
Found in complexes with one another: SFRP2, WNT8B.
Found in complexes with one another: SFRP2, WNT9A.
Found in complexes with one another: SFRP2, WNT9B.
Found in complexes with one another: SFRP4, WNT1.
Found in complexes with one another: SFRP4, WNT10A.
Found in complexes with one another: SFRP4, WNT10B.
Found in complexes with one another: SFRP4, WNT11.
Found in complexes with one another: SFRP4, WNT16.
Found in complexes with one another: SFRP4, WNT2.
Found in complexes with one another: SFRP4, WNT2B.
Found in complexes with one another: SFRP4, WNT3.
Found in complexes with one another: SFRP4, WNT3A.
Found in complexes with one another: SFRP4, WNT4.
Found in complexes with one another: SFRP4, WNT5A.
Found in complexes with one another: SFRP4, WNT5B.
Found in complexes with one another: SFRP4, WNT6.
Found in complexes with one another: SFRP4, WNT7A.
Found in complexes with one another: SFRP4, WNT7B.
Found in complexes with one another: SFRP4, WNT8A.
Found in complexes with one another: SFRP4, WNT8B.
Found in complexes with one another: SFRP4, WNT9A.
Found in complexes with one another: SFRP4, WNT9B.
Found in complexes with one another: WIF1, WNT1.
Found in complexes with one another: WIF1, WNT10A.
Found in complexes with one another: WIF1, WNT10B.
Found in complexes with one another: WIF1, WNT11.
Found in complexes with one another: WIF1, WNT16.
Found in complexes with one another: WIF1, WNT2.
Found in complexes with one another: WIF1, WNT2B.
Found in complexes with one another: WIF1, WNT3.
Found in complexes with one another: WIF1, WNT3A.
Found in complexes with one another: WIF1, WNT4.
Found in complexes with one another: WIF1, WNT5A.
Found in complexes with one another: WIF1, WNT5B.
Found in complexes with one another: WIF1, WNT6.
Found in complexes with one another: WIF1, WNT7A.
Found in complexes with one another: WIF1, WNT7B.
Found in complexes with one another: WIF1, WNT8A.
Found in complexes with one another: WIF1, WNT8B.
Found in complexes with one another: WIF1, WNT9A.
Found in complexes with one another: WIF1, WNT9B.
Found in complexes with one another: DKK1, KREMEN1, LRP5 [PMID 27524201].
Found in complexes with one another: DKK2, KREMEN1, LRP6 [PMID 27524201].
Found in complexes with one another: DKK3, KREMEN1, LRP5.
Found in complexes with one another: DKK4, KREMEN1, LRP5.
Found in complexes with one another: DKK1, KREMEN2, LRP5.
Found in complexes with one another: DKK2, KREMEN2, LRP6.
Found in complexes with one another: DKK3, KREMEN2, LRP6.
Found in complexes with one another: DKK4, KREMEN2, LRP6.
Found in complexes with one another: DKK2, LRP5.
Found in complexes with one another: DKK1, LRP6 [PMID 27524201].
Found in complexes with one another: CBY1, CTNNB1.
Found in complexes with one another: CTNNB1, CTNNBIP1 [PMID 21885566].

Genes (48): AGRN, CBY1, CD44, CTNNB1, CTNNBIP1, DKK1, DKK2, DKK3, DKK4, FRZB, GPC1, GPC4, HSPG2, KREMEN1, KREMEN2, LEF1, LRP5, LRP6, NLK, SDC1, SDC2, SDC3, SDC4, SFRP2, SFRP4, TCF7, TCF7L1, TCF7L2, WIF1, WNT1, WNT10A, WNT10B, WNT11, WNT16, WNT2, WNT2B, WNT3, WNT3A, WNT4, WNT5A, WNT5B, WNT6, WNT7A, WNT7B, WNT8A, WNT8B, WNT9A, WNT9B